SynGO synapse annotation of Grm3
Organism: Mus musculus
Type: Gene Ontology causal activity model
Rationale: A new antibody (Y33) was raised against the C-terminal portion of mGluR3 which is distinct from mGluR2 in an effort to create an antobidy that was specific for only mGluR3. However slight cross-reactivity with mGluR2 was observed (see Fig. 1) so analysis was done in mGluR2 deficient mice (see FIg. 2). Sections of both wild-type and mGluR2 deficient mouse brain were images using EM using either the immunoperoxidase of immunogold methods. mGluR3 was observed in the plasma membrane of the extrasynaptic space on the presynaptic and postsynaptic side of the noted synapses (Fig. 8,11,12). However, small amounts were present in both the pre and post synaptic regions. 20/11/2017 Pim - Based on the known transmembrane topology of the protein, the "integral component of ... membrane" term was chosen.. Experimental description: Materials & Methods: A total of eight adult male wild-type mice (BALB/c, Oriental Bioservice, Kyoto, Japan) and eight adult male mGluR2-deficient mice (Yokoi et al., 1996), weighing 25-30 g, were used in the present study
Gene products: Grm3

Annotated activities:
1. activity of Grm3 [electron microscopy, immunodetection assay: PMID 11591452]
   occurs in: presynaptic membrane (part of glutamatergic synapse (part of hippocampal formation)) [PMID 11591452]

2. activity of Grm3 [electron microscopy, immunodetection assay: PMID 11591452]
   occurs in: presynaptic membrane (part of glutamatergic synapse (part of caudate-putamen)) [PMID 11591452]

3. activity of Grm3 [electron microscopy, immunodetection assay: PMID 11591452]
   occurs in: presynaptic membrane (part of glutamatergic synapse (part of dorsal plus ventral thalamus)) [PMID 11591452]